Pathway figure: Pro- and anti-fibrogenic effects of LPS on activated HSCs
Paper: Pro- and Anti-fibrogenic Functions of Gram-Negative Bacterial Lipopolysaccharide in the Liver. Chandrashekhar R. Gandhi. Front Med (Lausanne). 2020;7:130. PMC7186417, F5
Candidate Homo sapiens genes, from OCR of the figure and alias matching: IL17A, TLR4, SMAD7, SMAD4, IL10, STAT3, IL16, IL22

Caption: Schematic representation of pro- and anti-fibrogenic effects of LPS on activated HSCs. Although LPS may act through TLR4 on aHSCs, it can also exert effects in a non-TLR4 pathway that has not been identified yet. LPS by stimulating synthesis of several cytokines and chemokines, via stimulation of NFkB and MAPK pathways, promotes survival (TNFα and IL1β) in an autocrine manner. The mediators released thus can also stimulate ECM synthesis, migration and proliferation of aHSCs. LPS down-regulates cMyb transcription factor and thus reduces the expression of α-SMA, a major marker of aHSCs. By down-regulating PDGFβR, LPS mitigates proliferation of aHSCs. LPS inhibits TGFβ-induced ECM synthesis by down-regulating TGFβR1, by increasing expression of SMAD7, C/EBPα, C/EBPδ, and p20C/EBPβ. IL17 can act directly on HSCs to stimulate ECM synthesis and by up-regulating TGFβRII. However, by down-regulating the expression of IL17R, LPS can reduce IL17-induced ECM synthesis by aHSCs. Finally, increased production of IL10 and IFNβ by LPS-stimulated aHSCs can be a mechanism of inhibition of ECM synthesis, activation and promotion of senescence.
